Possible Homo sapiens genes, matched automatically to the figure's text: APP, EOS, GLUL

Caption: APP can be cleaved through amyloidogenic or non-amyloidogenic pathways. In the non-amyloidogenic pathway, α-secretase cleaves APP to form sAPPα and CTF83. In the amyloidogenic pathway, APP is cleaved by β-secretase (BACE1) at either the Glu11 site to form CTF89, resulting in a truncated form of Aβ, or the Asp1 site to make CTF99, which is cleaved by γ-secretase to form Aβ (gray). The Ala673 site of APP becomes the Ala2 site (red) of Aβ.
Paper: New Insights on the Role of Residue 673 of APP in Alzheimer's Disease. Matthew C. Mueller, et al. J Neurosci. 2018 Jan 17;38(3):515-517. PMC6596190, F1
Pathway figure: APP can be cleaved through amyloidogenic or non-amyloidogenic pathways
